Alkyl-acyl-gly-P-EtOH-amines (cpd22341) in ModelSEED biochemistry

formula C7H14NO7PR2, charge 0; SMILES *COC[C@H](COP(=O)([O-])OCC[NH3+])OC(*)=O

MetaCyc Alkyl-acyl-gly-P-EtOH-amines

Formed in:
- 1-Alkyl-sn-glycero-3-phosphoethanolamine + Organyl-acyl-glycero-phosphocholines <=> 1-Alkyl-sn-glycero-3-phosphocholines + Alkyl-acyl-gly-P-EtOH-amines (rxn17459, EC 2.3.1.148)
Consumed in:
- O2 + Alkyl-acyl-gly-P-EtOH-amines + Donor-H2 <=> 2 H2O + Acceptor + Alkyl-enyl-acyl-gly-P-EtOH-amines (rxn20594, EC 1.14.99.19)